mir34a (ZFIN:ZDB-MIRNAG-041217-1)
GO-CAM causal activity model. Organism: Danio rerio.

Annotated activities:
- mir34a acts causally upstream of or within flagellated sperm motility [PMID 29232857]
- mir34a acts causally upstream of or within miRNA-mediated post-transcriptional gene silencing [PMID 12624257]
- mir34a has no recorded molecular function [GO_REF:0000015]
Other statements:
- mir34a has no recorded location [GO_REF:0000015]